Alleles of AGT and HIF1A gene affect the risk of hypertension in plateau residents
The alleles of AGT and HIF1A gene affect the risk of hypertension in plateau residents. Zongjin Li, et al. Exp Biol Med (Maywood). 2022 Feb;247(3):237-245. PMC8851529, F2

The metabolic pathway maps of the renin-angiotensin system (RAS). The figure shows the endocrine processes of the RAS system that regulates the electrolyte balance and blood pressure. The encoded product of AGT is angiotensinogen, an angiotensin precursor, and plays a crucial role in regulating vascular tension, heart, and vascular remodeling as the sole substrate of renin in RAS. (A color version of this figure is available in the online journal.)Rectangle: gene product; circle: chemical compound, DNA, and other molecules; rounded rectangle: map; solid arrow: molecular interaction or relation; dashed arrow: indirect link or unknown reaction; red gene in rectangular boxes: disease-associated gene variants.

Possible Homo sapiens genes, matched automatically to the figure's text: AGT, ACE2, CTSA, MLN, CPA3, MME, REN, CMA1, CTSG, ACE, PRCP, PREP, MRGPRD
